One subsystem of iEcolC_1368, a genome-scale metabolic model of Escherichia coli ATCC 8739: 1 reaction and 5 genes.

1. Salmochelin S4 Fe III transport via ton system extracellular
   H+ [periplasm] + Salmochelin-S4-Fe-III [extracellular space] → H+ [cytosol] + Salmochelin-S4-Fe-III [periplasm]
   Genes: (EcolC_3061 or EcolC_1493) and (EcolC_2375 and EcolC_0690 and EcolC_0689)
   MetaNetX MNXR104258

Subsystem: Transport Outer Membrane